Organism: Homo sapiens

Receptors in cell-cell communication lists:
- ROBO2 (Roundabout homolog 2): listed by Baccin 2019 (via LIANA), CellChatDB v2, CellPhoneDB v5, CellTalkDB, Cellinker (via LIANA), ConnectomeDB2025, EMBRACE (via LIANA), HPMR (via LIANA), LIANA consensus, LRdb, NicheNet v1, NicheNet v2, OmniPath ligrecextra, Ramilowski 2015, Raredon 2019, connectomeDB2020, iTALK; SLIT signalling; secreted signaling; Signaling by SLIT and NTRK-like protein; ligand-receptor; secreted ligand; literature supported; stimulation; SLIT; PMID 10102268, 15130495, 29317497, 16226035, 14761655, 31217826
- ROBO1 (Roundabout homolog 1): listed by Baccin 2019 (via LIANA), CellChatDB v2, CellPhoneDB v5, CellTalkDB, Cellinker (via LIANA), ConnectomeDB2025, EMBRACE (via LIANA), LIANA consensus, LRdb, NicheNet v1, NicheNet v2, OmniPath ligrecextra, Ramilowski 2015, Raredon 2019, connectomeDB2020, iTALK; SLIT signalling; secreted signaling; Signaling by SLIT and NTRK-like protein; ligand-receptor; secreted ligand; inferred from the human pair; literature supported; stimulation; SLIT; PMID 10102268, 17848514, 31217826
- ROBO4 (Roundabout homolog 4): listed by Baccin 2019 (via LIANA), CellTalkDB, Cellinker (via LIANA), ConnectomeDB2025, EMBRACE (via LIANA), HPMR (via LIANA), LIANA consensus, LRdb, NicheNet v1, NicheNet v2, OmniPath ligrecextra, Ramilowski 2015, Raredon 2019, connectomeDB2020, iTALK; secreted ligand; literature supported; stimulation; SLIT; PMID 15894287, 12941633, 31217826
- GPC1 (Glypican-1): listed by Baccin 2019 (via LIANA), CellTalkDB, Cellinker (via LIANA), ConnectomeDB2025, EMBRACE (via LIANA), LIANA consensus, LRdb, NicheNet v1, NicheNet v2, OmniPath ligrecextra, Ramilowski 2015, Raredon 2019, connectomeDB2020, iTALK; secreted ligand; literature supported; stimulation; SLIT; PMID 11375980, 10364234, 29317497
- SDC1 (Syndecan-1): listed by Baccin 2019 (via LIANA), CellTalkDB, Cellinker (via LIANA), EMBRACE (via LIANA), HPMR (via LIANA), LIANA consensus, LRdb, NicheNet v1, NicheNet v2, OmniPath ligrecextra, Ramilowski 2015, Raredon 2019, connectomeDB2020, iTALK; secreted ligand; literature supported; stimulation; SLIT; PMID 10102268, 15130495, 14761655
- DCC (Netrin receptor DCC): listed by CellTalkDB, EMBRACE (via LIANA), LIANA consensus, LRdb, NicheNet v1, OmniPath ligrecextra, Ramilowski 2015, iTALK; putative; predicted; PMID 32196115
- APP (Amyloid-beta precursor protein): listed by ConnectomeDB2025, LIANA consensus, connectomeDB2020; secreted ligand; PMID 28785723
- PLXNA1 (Plexin-A1): listed by Cellinker (via LIANA), ConnectomeDB2025, LIANA consensus; inferred from the human pair; PMID 25485759
- GREM1 (Gremlin-1): listed by Cellinker (via LIANA)
- LRP1 (Prolow-density lipoprotein receptor-related protein 1): listed by ConnectomeDB2025; PMID 36028175
- PTCH1 (Protein patched homolog 1): listed by NicheNet v1; predicted
- ROBO3 (Roundabout homolog 3): listed by NicheNet v1; predicted

Ligand: SLIT2
Protein name: Slit homolog 2 protein